# FixJ - Caulobacterales

Organism: Caulobacterales
Source: RegPrecise 3
Regulator type: Transcription factor
Regulation mode: activator
Genomes: Caulobacter crescentus CB15 (1 genes); Caulobacter sp. K31 (1 genes); Phenylobacterium zucineum HLK1 (1 genes); Caulobacter segnis ATCC 21756 (1 genes)
Most common sites: CTCAGCATCGCCGCCTAA, CTAAGGGACTCCCCTTAG, TTAGGCGCATGCCCCGAA, TTAGGCGTCGGTCCCGAC, TTAGGTGCGACCCCTTAG, TTAGGGGGACGCCACGAA

Regulated gene orthologs, most conserved first:
- fixK (Nitrogen fixation and oxygen response transcriptional regulator FixK, Crp family): 4 of 4 genomes (CC0752, Caul_0629, PHZ_c2798, Cseg_3612)

Biological process: Oxidative stress response
Effector: Oxygen
Regulator family: LuxR
